ptprsa (ZFIN:ZDB-GENE-020107-3)
Organism: Danio rerio
Type: Gene Ontology causal activity model

Annotated activities:
- ptprsa acts causally upstream of or within olfactory bulb development [PMID 21812780]